# CLCN2 protein (gene CLCN2, UniProt A6QNR5, BMDBP01845)

Organism: Bos taurus
Type: enzyme
General function: Inorganic ion transport and metabolism

## Associated metabolites
Chlorine